THSD1 (Homo sapiens): relations recorded in Comparative Toxicogenomics Database

THSD1 is affected by N-Nitrosopyrrolidine [PMID 32234424]; O-methyleugenol [PMID 32234424]; aflatoxin B1 [PMID 32234424]; benzo[a]pyrene [PMID 27901495, 32234424]; bisphenol A [PMID 33376534]; cisplatin [PMID 27392435]; copper(II) sulfate [PMID 19549813]; ethylparaben [PMID 37690743]; formaldehyde [PMID 20655997]; gold molecular entity [PMID 34973136]; hydrogen peroxide [PMID 20044591]; paracetamol [PMID 29067470]; propanal [PMID 26079696]; quercitrin [PMID 25193878]; silicon dioxide [PMID 25895662].